unm_ti236 (ZFIN:ZDB-GENE-070117-612)
GO-CAM causal activity model. Organism: Danio rerio.

Annotated activities:
- ZDB-GENE-070117-612 acts causally upstream of or within cartilage development [mutant phenotype: PMID 9007254]